A glycan

Properties
- Mass: 1406.3
- Composition: (Gal)3 (GlcNAc)3 (LFuc)2

Name of this glycan: (Gal)3 (GlcNAc)3 (LFuc)2
KEGG glycan G05599

Cross-references
- CCSD
- GlyTouCan: G02910YE
- JCGGDB: JCGG-STR011780
